Pathway figure: Molecular mechanisms of oncogenic RAS-induced senescence
Paper: PTP1B: mediating ROS signaling to silence genes. Benoit Boivin, et al. Mol Cell Oncol. 2015 Apr-Jun;2(2):e975633. PMC4905060, Figure 1

Caption: Molecular mechanisms of oncogenic RAS-induced senescence. The numerous pathways of oncogenic RAS-induced senescence converge on common effectors, such as p53 and p16, to execute the senescence response. On one hand, oncogenic RAS activates the ERK MAPK pathway and promotes the transcriptional upregulation of p16 and senescence. Several pathways downstream of oncogenic RAS have been shown to activate p53. In addition to increased p16 transcription, the ERK MAPK pathway can lead to transcriptional upregulation of p14/19ARF and activation of the DNA damage response, both shown to activate p53. Similarly, expression of oncogenic RAS activates the p38 MAPK pathway and PRAK, which has been shown to phosphorylate and activate p53. Importantly, RAS also leads to activation of a NADPH oxidase and the generation of ROS in a PI3K-dependent mechanism. ROS contribute to the stabilization and activation of the tumor suppressor p53, which in turn leads to the transcription of p21, a mediator of p53-induced cell-cycle arrest. Reversible oxidation and inactivation of PTP1B prevents it from keeping AGO2 in an active, microRNA-loaded state. Hence, ROS-mediated inhibition of PTP1B and AGO2 allows the transcription of p21 and the onset of senescence. (Modified from DeNicola and Tuveson). AGO2, argonaute 2; ERK, extracellular-signal regulated kinase; MAPK, mitogen-activated protein kinase; PI3K, phosphoinositide 3-kinase; PRAK, p38 regulated/activated kinase; PTP1B, protein tyrosine phosphatase 1B; ROS, reactive oxygen species.
